EPHB1: pathway-derived functional interactions
Reactome functional interaction network. Organism: Homo sapiens.

EPHB1 acts on [activation] CRK, HRAS, MAP2K1, MAP3K7, MAP4K4, PIK3CA, PIK3R1.
EPHB1 acts on [catalysis, same complex, shared input] GIT1.
EPHB1 acts on [catalysis] MYL12A.
EPHB1 acts on and is acted on by [activation, same complex, shared input] FYN, SRC.
EPHB1 acts on and is acted on by [activation, same complex] BLK, FGR, HCK, LCK, LYN, YES1.
EPHB1 inhibits (-) [inhibition] PTK2.
EPHB1 is acted on by [activation] PTPN13.
EPHB1 is acted on by [catalysis] APH1A, APH1B, MMP2, MMP9, NCSTN, PSEN1, PSEN2, PSENEN.
EPHB1 is functionally linked, without direction, to [activation, catalysis, inhibition, same complex, shared input] RAC1.
EPHB1 is functionally linked, without direction, to [same complex, shared input] AP2A1, AP2A2, AP2B1, AP2M1, AP2S1, ARHGEF7, DNM1, EFNB1, EFNB2, EFNB3, GRB2, GRB7, NCK1, NCK2, PAK1, PAK3, PXN, RGS3, SDCBP, SHC1, TIAM1.
EPHB1 is functionally linked, without direction, to [shared input] EFNA1, EFNA2, EFNA3, EFNA4, EFNA5, EPHA1, EPHA10, EPHA2, EPHA3, EPHA4, EPHA5, EPHA6, EPHA7, EPHA8, EPHB2, EPHB3, EPHB4, EPHB6.